CGB2 (Homo sapiens): relations recorded in Comparative Toxicogenomics Database
Gene-to-gene relations here were derived automatically, often by joining two papers through a shared chemical. They need not mean that one gene acts on the other.

CGB2 has its expression controlled by TGFB1 [PMID 30165855].
CGB2 is affected by 17beta-estradiol [PMID 30165855]; CGP 52608 [PMID 28238834]; Norfluoxetine [PMID 29679653]; Resveratrol [PMID 23557933]; benzo[a]pyrene [PMID 27901495]; colforsin daropate hydrochloride [PMID 29679653]; enniatin [PMID 36016515]; ethylparaben [PMID 37690743]; permethrin [PMID 37047231]; valproic acid [PMID 29154799].
CGB2 is in a complex with RORA.